Regulon: RhaR regulon
Species: Thermotoga naphthophila RKU-10
Database: RegPrecise 3
Biological process: Rhamnose utilization; Rhamnose oligosaccharides utilization
Effector: Rhamnose
Regulator family: DeoR
Regulator locus tag: Tnap_1698
Regulog: RhaR - Thermotogales
Regulator type: Transcription factor
Regulation mode: repressor
Size: 11 genes in 3 operons
Method: comparative genomics reconstruction; positions are relative to the first gene's start codon

Regulated operons:
Operon Tnap_1699-Tnap_1700-Tnap_1701-Tnap_1702-gusB
  Site: ATTAGATAAATTTATGATAA at -42 (score 5.7)
  Tnap_1699: predicted rhamnose ABC transporter, ATP-binding protein
  Tnap_1700: predicted rhamnose ABC transporter, permease protein
  Tnap_1701: predicted rhamnose ABC transporter, permease protein
  Tnap_1702: predicted rhamnose ABC transporter, solute-binding protein
  gusB (Tnap_1703): putative beta-glucuronidase
Operon rhaM2-rhaA-rhaD-rhaB-rhaC
  Site: TTGTGATTAATTTATGATAA at -57 (score 6.7)
  rhaM2 (Tnap_1697): L-rhamnose mutarotase, alternative
  rhaA (Tnap_1696): Alternative L-rhamnose isomerase (EC 5.3.1.14)
  rhaD (Tnap_1695): Rhamnulose-1-phosphate aldolase (EC 4.1.2.19)
  rhaB (Tnap_1694): Rhamnulokinase (EC 2.7.1.5)
  rhaC (Tnap_1693): glycoside hydrolase family 2 sugar binding
Operon rhaR
  Site: TTATCATAAATTAATCACAA at -72 (score 4.4)
  rhaR (Tnap_1698): Predicted regulator of rhamnose utilization, DeoR family
